# Polygala root (JP18)
KEGG drug D06690
Also called: Powdered polygala root (JP18); Polugala root (TN)

Properties
Source: Polygala tenuifolia
Component: (Onjisaponin A-E | Onjisaponin F | Onjisaponin G), Cinnamic acid, Xanthone derivative, Saccharide, Tenuifolic acid, Prosapogenin, Polygalitol, Onsitin, 3,4,5-Trimethoxycinnamic acid, 3-Hydroxy-2,6,7,8-tetramethoxyanthone, 2,6,7,8-Tetramethoxyanthone, 2,3,6,7,8-Pentamethoxyanthone, beta-Amyrin

Efficacy
Central nervous system depressant, Expectorant

Classification
Therapeutic category of drugs in Japan > 5  Crude drugs and Chinese medicine formulations > 51  Crude drugs > 510  Crude drugs > 5100  Crude drugs
Risk category of Japanese OTC drugs > Third-class OTC drugs > Crude drugs > Polygala root
Traditional Chinese Medicine in Japan > Crude drugs > Drugs for Qi > Sedative drugs
Crude drugs > Dicot plants: rosids > Polygalaceae (milkwort family)
Drugs listed in the Japanese Pharmacopoeia > Crude drugs

Comment
Polygalaceae (milkwort family) Polugala root
Major component: Onjisaponin
Therapeutic category: 5100
Product: D06690<JP>

Cross-references
PubChem: 47208341
